ASS1P4 (Homo sapiens): relations recorded in Comparative Toxicogenomics Database

ASS1P4 is affected by cadmium dichloride [PMID 26472689].